Regulated entity: WNK2
Type: protein
Organism: Homo sapiens
Identifier: Q9Y3S1
Protein name: Serine/threonine-protein kinase WNK2

Curated causal relations that act on it:
KLHL2 (Kelch-like protein 2) destabilizes WNK2 by binding.
  Evidence (PMID 23838290; Homo sapiens, HEK-293 cell): We found that KLHL2, as well as KLHL3, was co-immunoprecipitated with all four WNK isoforms. The direct interaction of KLHL2 with WNKs was confirmed on fluorescence correlation spectroscopy. Co-expression of KLHL2 and Cullin3 decreased the abundance of WNK1, WNK3 and WNK4 within HEK293T cells, and a significant increase of WNK4 ubiquitination by KLHL2 and Cullin3 was observed both in HEK293T cells and in an in vitro ubiquitination assay. These results suggest that KLHL2-Cullin3 also functions as an E3-ligase for WNK isoforms within the body.

Cullin 3-RBX1-Skp1 (complex: RBX1, SKP1, CUL3) destabilizes WNK2 by polyubiquitination.
  Evidence (PMID 23838290; Homo sapiens, HEK-293 cell): We found that KLHL2, as well as KLHL3, was co-immunoprecipitated with all four WNK isoforms. The direct interaction of KLHL2 with WNKs was confirmed on fluorescence correlation spectroscopy. Co-expression of KLHL2 and Cullin3 decreased the abundance of WNK1, WNK3 and WNK4 within HEK293T cells, and a significant increase of WNK4 ubiquitination by KLHL2 and Cullin3 was observed both in HEK293T cells and in an in vitro ubiquitination assay. These results suggest that KLHL2-Cullin3 also functions as an E3-ligase for WNK isoforms within the body.